Ribosomal RNA large subunit methyltransferase E (gene RLME, UniProt A1AG82, HMDBP12059); also called 23S rRNA Um2552 methyltransferase, rRNA (uridine-2'-O-)-methyltransferase

Organism: Escherichia coli APEC O1
EC: 2.1.1.166
Specific function: Specifically methylates the uridine in position 2552 of 23S rRNA at the 2'-O position of the ribose in the fully assembled 50S ribosomal subunit.
Domains: FtsJ (PF01728)

Associated metabolites
2'-O-Methyluridine

Gene Ontology
Cellular component: cytoplasm
Molecular function: rRNA (uridine-2'-O-)-methyltransferase activity

References
PMID 17293413